aloe emodin
Mus musculus, Comparative Toxicogenomics Database, MeSH C518327

Interactions in context:
- aloe emodin inhibits the reaction [lipopolysaccharide, Escherichia coli O111 B4 results in increased expression of NOS2 mRNA] (PMID 19352036)
- aloe emodin inhibits the reaction [lipopolysaccharide, Escherichia coli O111 B4 results in increased expression of PTGS2 mRNA] (PMID 19352036)
